Cyclin-dependent kinase 4 (CDK4, UniProt P11802)

Organism: Homo sapiens
EC: 2.7.11.22

Regulation
CDC2-PCNA-CCNB1-GADD45B complex activates (+) [G1/S-specific cyclin-D1:Cyclin-dependent kinase 4:Proliferating cell nuclear antigen]
Proliferating cell nuclear antigen activates (+) [G1/S-specific cyclin-D1:Cyclin-dependent kinase 4:Proliferating cell nuclear antigen]
[G1/S-specific cyclin-D1:Cyclin-dependent kinase 4:Proliferating cell nuclear antigen] activates (+) [Retinoblastoma-associated protein:Transcription factor E2F1]

Function
Ser/Thr-kinase component of cyclin D-CDK4 (DC) complexes that phosphorylate and inhibit members of the retinoblastoma (RB) protein family including RB1 and regulate the cell-cycle during G(1)/S transition. Phosphorylation of RB1 allows dissociation of the transcription factor E2F from the RB/E2F complexes and the subsequent transcription of E2F target genes which are responsible for the progression through the G(1) phase. Hypophosphorylates RB1 in early G(1) phase. Cyclin D-CDK4 complexes are major integrators of various mitogenenic and antimitogenic signals. Also phosphorylates SMAD3 in a cell-cycle-dependent manner and represses its transcriptional activity. Component of the ternary complex, cyclin D/CDK4/CDKN1B, required for nuclear translocation and activity of the cyclin D-CDK4 complex.